Complex: HDAC1-MYCN-SP1 complex
Species: Homo sapiens
Database: CORUM
Description: MYCN acts as a transrepressor by recruiting the HDAC1 protein to an Sp1-binding site.
Functions: nucleus; negative regulation of DNA-templated transcription
Disease: The MYCN expression profile is one of the most robust and significant prognostic markers for neuroblastoma outcome. Repression of TG2 (tissue transglutaminase) expression by MYCN is required for neuritic differentiation arrest in neuroblastoma cells.
Cell line: LAN-1 neuroblastoma cells
Purification: coimmunoprecipitation; chromatin immunoprecipitation assay
Reference: PMID 18003922

Subunits (3):
- HDAC1 (histone deacetylase 1): Histone deacetylase 1
- MYCN (MYCN proto-oncogene, bHLH transcription factor): N-myc proto-oncogene protein
- SP1 (Sp1 transcription factor): Transcription factor Sp1
